N(6)-benzyl-cyclic adenosine 5'-monophosphate
Homo sapiens, Comparative Toxicogenomics Database, MeSH C071595

Interactions in context:
- N(6)-benzyl-cyclic adenosine 5'-monophosphate inhibits the reaction [olodaterol results in decreased expression of EDN1 mRNA] (PMID 22796455)
- N(6)-benzyl-cyclic adenosine 5'-monophosphate inhibits the reaction [TGFB1 protein results in increased expression of EDN1 mRNA] (PMID 22796455)
